Reaction: 5-fluoromuconolactone lyase (decyclizing)
KEGG reaction R08119

Equation
2-Fluoro-cis,cis-muconate <=> 5-Fluoromuconolactone

Compounds
2-Fluoro-cis,cis-muconate (C16475, C6H5FO4)
5-Fluoromuconolactone (C16477, C6H5FO4)

Substrate-product pairs
2-Fluoro-cis,cis-muconate / 5-Fluoromuconolactone (RC02117)

Pathways
Fluorobenzoate degradation (map00364)
Microbial metabolism in diverse environments (map01120)

Enzymes
chloromuconate cycloisomerase (EC 5.5.1.7)

Orthologs
chloromuconate cycloisomerase (K01860)
